Reactions and enzymes of one metabolic pathway
1. L-glutamate = 4-aminobutanoate + CO2
   enzyme: glutamate decarboxylase (EC 4.1.1.15) [Homo sapiens GAD1, GAD2; Mus musculus Gad1, Gad2; Saccharomyces cerevisiae S288C GAD1; Escherichia coli K-12 gadA, gadB; Arabidopsis thaliana GAD1, GAD2, GAD3, GAD4, GAD5]; tyrosine decarboxylase (EC 4.1.1.25) [Arabidopsis thaliana TYRDC]; sulfinoalanine decarboxylase (EC 4.1.1.29) [Homo sapiens CSAD, GADL1; Mus musculus Csad, Gadl1]
   note: natural substrates
   ids: KEGG R00261; MetaCyc GLUTDECARBOX-RXN; SABIO-RK 766; BRENDA BR275
Gene names in square brackets are Swiss-Prot proteins with that EC number.

Pathway: L-glutamate degradation IX (via 4-aminobutanoate) (MetaCyc pathway; reactions matched in BKMS-react)